Possible Homo sapiens genes, matched automatically to the figure's text: MTOR, HDAC6, PCNA

Caption: The related mechanism responsible for isoflurane-induced proliferation of squamous cervical cancer cells. Isoflurane increases the expression of HDAC6 via the mTOR pathway. HDAC6 may, thus, be responsible for isoflurane-induced proliferation of squamous cervical cancer cells. Isoflurane may activate AKT pathway, which is not associated with upregulation of HDAC6. ISO isoflurane
Paper: Isoflurane promotes proliferation of squamous cervical cancer cells through mTOR-histone deacetylase 6 pathway. Wenwen Zhang, et al. Mol Cell Biochem. 2021;476(1):45-55. PMC7867516, F7
Pathway figure: Related mechanism responsible for isoflurane-induced proliferation of squamous cervical cancer cells
